A KEGG ortholog group

## Reactions catalysed
- dTDP-6-deoxy-beta-L-talose + NADP+ <=> dTDP-4-dehydro-beta-L-rhamnose + NADPH + H+ (R02776)
- dTDP-6-deoxy-beta-L-talose + NAD+ <=> dTDP-4-dehydro-beta-L-rhamnose + NADH + H+ (R10190)

## Pathways
- Polyketide sugar unit biosynthesis (map00523)
- O-Antigen nucleotide sugar biosynthesis (map00541)
- Metabolic pathways (map01100)
- Biosynthesis of secondary metabolites (map01110)
- Biosynthesis of nucleotide sugars (map01250)

## Modules
- dTDP-6-deoxy-L-Tal biosynthesis, Glc-1P => dTDP-6-deoxy-L-Tal (M01022)

## Functional classification
- Enzymes > 1. Oxidoreductases > 1.1  Acting on the CH-OH group of donors > 1.1.1  With NAD+ or NADP+ as acceptor > 1.1.1.344  this ortholog

This ortholog is dTDP-6-deoxy-L-talose 4-dehydrogenase [NAD(P)+].
KEGG ortholog K19652
Symbol: tal
EC: 1.1.1.344

## References
- Karki S et al. Cloning and in vitro characterization of dTDP-6-deoxy-L-talose biosynthetic genes from Kitasatospora kifunensis featuring the dTDP-6-deoxy-L-lyxo-4-hexulose reductase that synthesizes dTDP-6-deoxy-L-talose. Carbohydr Res 345:1958-62 (2010) doi:10.1016/j.carres.2010.07.004
